EC 2.1.1.309: 18S rRNA (guanine(1575)-N(7))-methyltransferase

Other names: 18S rRNA methylase Bud23
Class: Transferases (EC 2.-.-.-) > Transferring one-carbon groups (EC 2.1.-.-) > Methyltransferases (EC 2.1.1.-)
Reaction catalysed:
- guanosine(1575) in yeast 18S rRNA + S-adenosyl-L-methionine = N(7)-methylguanosine(1575) in yeast 18S rRNA + S-adenosyl-L-homocysteine
Rhea reactions: guanosine(1575) in yeast 18S rRNA + S-adenosyl-L-methionine = N(7)-methylguanosine(1575) in yeast 18S rRNA + S-adenosyl-L-homocysteine (RHEA:43172)
Comments:
- The enzyme, found in eukaryotes, is involved in pre-rRNA processing.
- The numbering corresponds to the enzyme from the yeast Saccharomyces cerevisiae.

Swiss-Prot proteins (2 in 2 organisms):
- Arabidopsis thaliana (Mouse-ear cress): RID2 (Q9LVD0)
- Saccharomyces cerevisiae (strain ATCC 204508 / S288c) (Baker's yeast): BUD23 (P25627)
